Organisms with evidence: Populus trichocarpa, Zea mays, Arabidopsis thaliana, Arabidopsis, Arabidopsis thaliana, Nicotiana tabacum, Oryza sativa, Pisum sativum, Populus, Solanum tuberosum, Zea mays
Source: PlantCyc 17.0

Reactions in order:
1. ethanol + NAD+ <=> acetaldehyde + NADH + H+ (EC 1.1.1.1)
   enzyme: alcohol dehydrogenase [Arabidopsis thaliana], encoded by ADH (AT1G77120); evidence: PMID 2277648
   enzyme: alcohol dehydrogenase [Pisum sativum], encoded by adh; evidence: PMID 3309331. Note: A cDNA clone was isolated from anaerobically treated pisum sativum cv greenfest cells. The cDNA encoded a gene that was homologous with maize adh1 and adh2. A fusion product of a short stretch of the promoter with a reporter gene was introduced by electroporation into nicotiana plumbaginifolia. Incubation of the transfected protoplasts under anaerobic conditions resulted in increase of transient expression of the gene.
   enzyme: alcohol dehydrogenase [Zea mays], encoded by ADH1; evidence: PMID 16593188, 6328449. Note: A cDNA clone was isolated from anaerobically treated roots of maize seedlings. The cDNA encoded one of two alcohol dehydrogenase (ADH1) from the maize genome sequence. Maize ADH1 amino acid sequence is 50% homologous to that of horse liver ADH but is only 20% homologous to yeast ADH.
   enzyme: alcohol dehydrogenase [Nicotiana tabacum], encoded by ADH2; evidence: PMID 15821883. Note: The Nicotiana tabacum ADH2 gene encodes a protein with dual activities: an UDP-glucose dehydrogenase and an alcohol dehydrogenase activity. The enzyme was both purified from 3 day-old xylogenic cultured tobacco cells and as a recombinant protein expressed in E.coli. The enzyme was shown to require NAD+ both in the presence of UDP-glucose and ethanol. The enzyme has a pI of 6.2.
   enzyme: alcohol dehydrogenase [Solanum tuberosum], encoded by ADH1; evidence: PMID 2102855. Note: A cDNA clone was isolated from solanum tuber tissues that were treated with stress such as arachidonic acid or anaerobiosis. The cDNA encoded a sequence which shared identity with alcohol dehydrogenase and the gene was named ADH1. When recombinantly expressed in E.coli and functionally characterized, its actvity as an adh was confirmed. The transcripts accumulated in stressed tissues like the stem and leaves.
   enzyme: alcohol dehydrogenase [Chlamydomonas reinhardtii], encoded by ADH1 (Cre20.g758200.t1.1); located in chloroplast; evidence: PMID 17932292, 14756315. Note: ADH1 encodes a dual function alcohol dehydrogenase / acetaldehyde dehydrogenase. It appears to be active under anoxic conditions and participates in two different anaerobic ethanol production pathways in Chlamydomonas.
   enzyme: alcohol dehydrogenase [Glycine max], gene not recorded; inhibited by pyrazole. Note: The dimeric alcohol dehydrogenase (ADH) is involved in the conversion of aldehyde to ethanol. It is involved in the second step on conversion of pyruvate to ethanol, a conversion that provides NAD+ to maintain glycolysis under anaerobic conditions. In plants such as maize, tomato and barley, ADH synthesis is induced by anoxia during flooding. Soybean ADH was purified to homogeneity from soya embryos. A variety of substrates were tested: both n- and iso- C2 to C8 aliphatic alcohols were viable substrates (although the enzyme activity diminished with increased chain length after C5), small unsaturated alcohols such as allyl alcohol were also good substrates. The enzyme was not active with aromatic alcohols and methanol. The 2D gel analysis showed that the homogenous preparation of the enzyme in fact contained four isoforms of the 37kDa ADH monomers with distinct isoelectric points. This result corroborates the observed unusual biphasic kinetics of the ADH preparation for NAD+ (Kms of 9 and 71 μM).

Genes (4): ADH, adh, ADH1, ADH2

This is the pathway acetaldehyde biosynthesis I

Identifier: PWY-6333
Pathway class: Acetaldehyde Biosynthesis
Expected taxonomic range: Viridiplantae
References: PMID 15299129, 16593188, 19698964, 12857811, 19538397, 8806407, 3309331

Summary:
Acetaldehyde is one of the products that are released by plants into the atmosphere. This compound is reactive and of immense interest to atmospheric chemists, who are not able to account for large amounts of biogenic acetaldehyde [PMID 19538397]. This pathway describes the biosynthesis of acetaldehyde under flooding conditions. Under these conditions acetaldehyde is primarily emmited from the roots. One source of acetaldehyde is ethanol, which is produced under anoxic conditions. The ethanol is reduced to acetaldehyde by alcohol dehydrogenase enzymes. Another source for acetaldehyde is pyruvate. The roots use glycosis as the main source of ATP under flooding, resulting in pyruvate formation. The pyruvate is decarboxylated by the pyruvate decarboxylase (PDC) to form acetaldehyde. Pyruvic decarboxylase (PDC) is essential for the survival of plants under anaerobic conditions [PMID 8806407]. Sequence comparison of cis-regulating signals of acetaldehyde dehydrogenase (adh) from different species such as Nicotiana tabacum, Pisum sativum and Zea mays showed that a short stretch of the promoter region may be involved in the anaerobic regulation of plant adh genes [PMID 3309331].
